Organism: Homo sapiens
EC: 4.6.1.1
Location: Membrane; Multi-pass membrane protein
General function: Involved in phosphorus-oxygen lyase activity
Specific function: This is a calmodulin-sensitive adenylyl cyclase. May be involved in regulatory processes in the central nervous system. It may play a role in memory acquisition and learning.
Domains: Guanylate_cyc (PF00211)

Reactions:
reaction R00089 (experimental data)
reaction R00434 (experimental data)

Pathways:
Amoebiasis (map05146); Bile secretion (map04976); Calcium signaling pathway (map04020); Chagas disease (map05142); Chemokine signaling pathway (map04062); Cholinergic synapse (map04725); Circadian entrainment (map04713); Dilated cardiomyopathy (map05414); GABAergic synapse (map04727); Gap junction (map04540); Gastric acid secretion (map04971); Glutamatergic synapse (map04724); GnRH signaling pathway (map04912); Human T-cell leukemia virus 1 infection (map05166); Insulin secretion (map04911); Long-term potentiation (map04720); Melanogenesis (map04916); Morphine addiction (map05032); Oocyte meiosis (map04114); Pancreatic secretion (map04972); Progesterone-mediated oocyte maturation (map04914); Purine metabolism (map00230); Retrograde endocannabinoid signaling (map04723); Salivary secretion (map04970); Vascular smooth muscle contraction (map04270)

Associated metabolites:
Calcium; Magnesium; Cyclic AMP; Pyruvic acid; Pyrophosphate; Adenosine triphosphate; NAD; Guanosine triphosphate; Cyclic GMP; NADH; Phosphate; Adenosine monophosphate

Gene Ontology:
Biological process: response to drug; water transport; synaptic transmission; response to lithium ion; long-term memory; intracellular signal transduction; fibroblast growth factor receptor signaling pathway; epidermal growth factor receptor signaling pathway; circadian rhythm; nerve growth factor receptor signaling pathway; energy reserve metabolic process; transmembrane transport; cellular response to glucagon stimulus; axonogenesis; activation of phospholipase C activity; activation of protein kinase A activity; adenylate cyclase-activating G-protein coupled receptor signaling pathway; adenylate cyclase-inhibiting G-protein coupled receptor signaling pathway
Cellular component: nucleus; plasma membrane; integral to membrane
Function: phosphorus-oxygen lyase activity; lyase activity; catalytic activity
Molecular function: ATP binding; calcium- and calmodulin-responsive adenylate cyclase activity; metal ion binding; calmodulin binding
Process: metabolic process; nitrogen compound metabolic process; cellular nitrogen compound metabolic process; nucleobase, nucleoside, nucleotide and nucleic acid metabolic process; nucleobase, nucleoside and nucleotide metabolic process; nucleoside phosphate metabolic process; nucleotide metabolic process; intracellular signaling pathway; signaling; signaling pathway; nucleoside monophosphate metabolic process; nucleoside monophosphate biosynthetic process; cyclic nucleotide biosynthetic process

References:
PMID 12690205, PMID 12853948, PMID 8314585

Protein: Adenylate cyclase type 1 (gene ADCY1, UniProt Q08828, HMDBP00711, locus 7p13-p12); also called ATP pyrophosphate-lyase 1, Adenylate cyclase type I, Adenylyl cyclase 1, Ca(2+)/calmodulin-activated adenylyl cyclase